yeast-GEM: genome-scale metabolic model of Saccharomyces cerevisiae S288C (version 9.1.1)
Saccharomyces cerevisiae - strain S288C

The model has 4105 reactions, 2748 metabolites and 1143 genes. Metabolites by compartment: cytoplasm 858, mitochondrion 344, extracellular 279, endoplasmic reticulum membrane 239, lipid particle 145, mitochondrial membrane 145, peroxisome 132, endoplasmic reticulum 129, cell envelope 121, vacuolar membrane 86, nucleus 79, Golgi membrane 78, Golgi 61, vacuole 52.

Subsystems (reactions, genes):
- Glycerophospholipid metabolism: 471, 32
- Glycerolipid metabolism: 364, 29
- Exchange reaction: 273, 0
- Transport [c, e]: 267, 119
- Inositol phosphate metabolism: 213, 31
- SLIME reaction: 188, 0
- Sphingoglycolipid metabolism: 170, 6
- Transport [c, m]: 134, 37
- Purine metabolism: 97, 57
- Sphingolipid metabolism: 88, 21
- Fatty acid degradation: 82, 6
- Transport [erm, lp]: 78, 0
- Transport [c, erm]: 72, 3
- Pyrimidine metabolism: 68, 36
- Transport [ce, erm]: 60, 2
- Transport [c, v]: 57, 23
- Transport [c, n]: 49, 0
- Fatty acid biosynthesis: 46, 15
- Transport [c, p]: 45, 4
- Biosynthesis of unsaturated fatty acids: 44, 9
- Steroid biosynthesis: 43, 20
- Transport [er, g]: 41, 1
- Transport [erm, gm]: 40, 3
- Transport [erm, vm]: 40, 0
- tRNA metabolism: 39, 39
- Transport [c, ce]: 36, 11
- Fatty acid ester pathway: 35, 26
- Glycolysis / gluconeogenesis: 34, 46
- Transport [c, lp]: 34, 0
- Glycine, serine and threonine metabolism: 33, 23
- Terpenoid backbone biosynthesis: 33, 14
- Arginine and proline metabolism: 31, 19
- Cysteine and methionine metabolism: 30, 30
- Transport [c, er]: 30, 6
- Transport [erm, mm]: 30, 0
- N-glycan biosynthesis: 25, 33
- Pyruvate metabolism: 24, 28
- Valine, leucine and isoleucine metabolism: 23, 12
- Glutathione metabolism: 22, 32
- Alanine, aspartate and glutamate metabolism: 21, 26
- Phenylalanine, tyrosine and tryptophan biosynthesis: 21, 14
- Tryptophan metabolism: 21, 16
- Complex alcohol metabolism: 21, 16
- Nicotinate and nicotinamide metabolism: 21, 21
- Starch and sucrose metabolism: 20, 33
- Citrate cycle (TCA cycle): 20, 26
- Porphyrin and chlorophyll metabolism: 17, 25
- Alternate carbon metabolism: 17, 12
- Transport [c, g]: 17, 5
- Riboflavin metabolism: 16, 15
- Pentose phosphate pathway: 16, 21
- Thiamine metabolism: 16, 10
- Folate biosynthesis: 15, 11
- Sulfur metabolism: 15, 14
- Oxidative phosphorylation: 15, 73
- Transport [c, mm]: 15, 1
- Transport [c, vm]: 14, 1
- Histidine metabolism: 13, 10
- Ubiquinone and other terpenoid-quinone biosynthesis: 12, 12
- Vitamin b6 metabolism: 12, 9
- One carbon pool by folate: 12, 10
- Fructose and mannose metabolism: 12, 14
- Dipeptidases: 12, 3
- Pantothenate and coa biosynthesis: 11, 11
- Arginine biosynthesis: 11, 9
- Tyrosine metabolism: 10, 7
- Glyoxylate and dicarboxylate metabolism: 10, 6
- Amino sugar and nucleotide sugar metabolism: 10, 13
- Galactose metabolism: 10, 6
- Lysine metabolism: 9, 11
- Glycosylphosphatidylinositol (gpi)-anchor biosynthesis: 9, 16
- Pentose and glucuronate interconversions: 9, 5
- Growth: 9, 0
- Transport [erm, n]: 8, 0
- Transport [vm, gm]: 8, 0
- Transport [vm, ce]: 8, 0
- Phenylalanine metabolism: 7, 13
- Nitrogen metabolism: 7, 3
- Butanoate metabolism: 6, 5
- Arachidonic acid metabolism: 6, 1
- Transport [c, gm]: 6, 0
- Transport [m, mm]: 6, 3
- Methylglyoxal metabolism: 6, 6
- Biotin metabolism: 5, 4
- C5-branched dibasic acid metabolism: 5, 4
- Transport [erm, er]: 5, 1
- Transport [p, m]: 5, 0
- Propanoate metabolism: 4, 3
- Phosphatidylinositol signaling system: 4, 1
- Beta-alanine metabolism: 4, 2
- Cyclic nucleotide metabolism: 3, 1
- Carnitine metabolism: 3, 3
- Cellular response to anaerobic conditions: 3, 2
- Ascospore biosynthesis: 2, 1
- Superoxide metabolism: 2, 2
- Other: 2, 2
- Ascorbate and aldarate metabolism: 2, 1
- Taurine and hypotaurine metabolism: 2, 0
- Transport[c, e]: 2, 1
- Transport [e, ce]: 1, 2
- Transport [m, v]: 1, 2
- Threonylcarbamoyladenosine metabolism: 1, 1
- DNA repair: 1, 1
- Insect hormone biosynthesis: 1, 1
- Transport between c and e: 1, 0

Biomass reaction biomass pseudoreaction: 39 ATP + 39 H2O + lipid + 3 NADPH + protein + carbohydrate + RNA + DNA + cofactor + ion => 39 ADP + biomass + 36 H+ + 3 NADP(+) + 39 phosphate